Molybdopterin-guanine dinucleotide biosynthesis protein B (mobB, b3856, UniProt P32125)

Organism: Escherichia coli K-12 MG1655
General function: Involved in GTP binding
Specific function: May bind the guanine nucleotide required for the synthesis of molybdopterin guanine dinucleotide

Reactions:
tungsten bispterin cofactor + Guanosine triphosphate + Hydrogen ion => tungsten bispterin cofactor mono-guanine dinucleotide + Pyrophosphate
tungsten bispterin cofactor mono-guanine dinucleotide + Guanosine triphosphate + Hydrogen ion => tungsten bispterin cofactor guanine dinucleotide + Pyrophosphate

Metabolites:
Bis-molybdopterin guanine dinucleotide; Guanosine triphosphate; Hydrogen ion; Molybdopterin; Molybdopterin guanine dinucleotide; Pyrophosphate

Gene Ontology:
Function: binding; GTP binding; guanyl nucleotide binding; guanyl ribonucleotide binding; nucleotide binding; purine nucleotide binding
Process: cellular metabolic process; coenzyme biosynthetic process; coenzyme metabolic process; cofactor metabolic process; metabolic process; Mo-molybdopterin cofactor biosynthetic process

References:
PMID 9278503, PMID 9219527, PMID 16738553, PMID 7551035, PMID 8346018